EBF3 (EBF transcription factor 3)
Homo sapiens, OmniPath curated transcription factor targets

Targets, with the resources that list them (1):
- CDKN1A (cyclin dependent kinase inhibitor 1A): CollecTRI, DoRothEA, ExTRI, TRRUST; PMID 17018599, 19934318
